Pathway: 7,8-dihydroneopterin triphosphate biosynthesis
Organism: Oncorhynchus mykiss (Rainbow trout) (Salmo gairdneri)

Class: Cofactor biosynthesis

Sub-pathway: 7,8-dihydroneopterin triphosphate from GTP
Step 1 of 1: GTP cyclohydrolase 1, gene gch1, UniProt P51596, EC 3.5.4.16
  GTP + H2O = 7,8-dihydroneopterin 3'-triphosphate + formate + H(+) [RHEA:17473]
  Regulation: GTP shows a positive allosteric effect, and tetrahydrobiopterin inhibits the enzyme activity. Zinc is required for catalytic activity. Inhibited by Mg(2+).
  Location: Cytoplasm. Nucleus
  Function: May positively regulate nitric oxide synthesis in endothelial cells. May be involved in dopamine synthesis. May modify pain sensitivity and persistence.
  Evidence for the pathway: by similarity
